MNXR97186: DCMP transport via diffusion (extracellular to periplasm)

Reaction: dCMP [side 1] = dCMP [side 2]
Mass and charge balanced. Transport between compartments.
Compounds:
- dCMP (MNXM266; chebi:57566), C9H12N3O7P, charge -2, SMILES NC1=NC(=O)N([C@H]2C[C@H](O)[C@@H](COP(=O)([O-])[O-])O2)C=C1

The same reaction in each source database:
- BiGG DCMPtex (DCMP transport via diffusion (extracellular to periplasm)): DCMP C9H12N3O7P [periplasm] = DCMP C9H12N3O7P [extracellular]
- BiGG DCMPtm: DCMP C9H12N3O7P [cytosol] = DCMP C9H12N3O7P [mitochondrion]
- BiGG DCMPtr (Transport of dCMP): DCMP C9H12N3O7P [cytosol] = DCMP C9H12N3O7P [extracellular]
- BiGG EX_dcmp_e (DCMP exchange): DCMP C9H12N3O7P [model boundary] = DCMP C9H12N3O7P [extracellular]
- ModelSEED rxn08315 (dCMP transport via diffusion (extracellular to periplasm); DCMPtex; dCMP transport via diffusion): dCMP [inside] = dCMP [outside]
- ModelSEED rxn29328 (TRANS-RXNAVI-26378.ce.brachyexp.DCMP_DCMP; dCMP transport via diffusion): dCMP [outside] = dCMP [inside]
- ModelSEED rxn33608 (TR_met749_c_v; dCMP transport via diffusion): dCMP [inside] = dCMP [outside]
- VMH DCMPtm: dCMP [mitochondrion] => dCMP [cytosol]
- VMH DCMPtr: dCMP [extracellular] => dCMP [cytosol]
- VMH HMR_8490: dCMP [cytosol] => dCMP [lysosome]
